APC-IQGAP1-CLIP-170 complex
Homo sapiens, CORUM

Functions: cytoskeleton; cytoskeleton organization; cell migration
Cell line: COS cells
Purification: anti bait coimmunoprecipitation
Reference: PMID 15572129

Subunits (3):
- APC (APC regulator of Wnt signaling pathway): Adenomatous polyposis coli protein
- CLIP1 (CAP-Gly domain containing linker protein 1): CAP-Gly domain-containing linker protein 1
- IQGAP1 (IQ motif containing GTPase activating protein 1): Ras GTPase-activating-like protein IQGAP1
